MNXR155158: Transport of 11-Cis-Eicosenoate

Reaction: (11Z)-eicosenoate (MNXM1107952) [side 1] + H(+) (MNXM1) [side 2] + ADP (MNXM40333) [side 2] + phosphate (MNXM9) [side 2] = (11Z)-eicosenoate (MNXM1107952) [side 2] + ATP (MNXM3) [side 2] + H2O (WATER) [side 2]
Mass and charge balanced. Transport between compartments.

The same reaction in each source database:
- BiGG CE2510t (Transport of 11-Cis-Eicosenoate): ADP C10H12N5O10P2 [cytosol] + H+ [cytosol] + Phosphate [cytosol] + 11-cis-eicosenoate [extracellular] = ATP C10H12N5O13P3 [cytosol] + H2O H2O [cytosol] + 11-cis-eicosenoate [cytosol]
- VMH CE2510t: Water [cytosol] + ATP [cytosol] + Eicosenoic acid [cytosol] => h [cytosol] + ADP [cytosol] + hydrogenphosphate [cytosol] + Eicosenoic acid [extracellular]
